Organism: Homo sapiens
Category: Metabolic

Description:
Metabolites of Hydrocortamate are predicted with biotransformer.

Proteins:
Cytochrome P450 1A2 (CYP1A2, P05177); Cytochrome P450 3A4 (CYP3A4, P08684)

Compounds and other labels in the diagram:
Hydrocortamate; Liver

References:
PMID 35536252, PMID 2575218, PMID 3755823, PMID 3462722, PMID 11181494, PMID 3460094, PMID 3267210

Pathway: Hydrocortamate Predicted Metabolism Pathway (SMP0174789)